Candidate Homo sapiens genes, from OCR of the figure and alias matching: KYNU, AFMID, KMO

Caption: IDO, indole- 2,3-dioxygenase; TDO, tryptophan-2,3- dioxygenase; AFMID, Arylformamidase; KAT, kynurenine aminotransferase; KYNU, kynurenase; HD, Huntington’s disease; PD, Parkinson’s disease; AD, Alzheimer’s disease; SCZ, Schizophrenia. Neurotoxic metabolites 3-hydroxykynurenine and quinolinic acid are highlighted in red. Neuroprotective kynurenic acid is highlighted in green. Their relation with neuro disorders is labelled in the figure.
Paper: Advantages of brain penetrating inhibitors of kynurenine-3-monooxygenase for treatment of neurodegenerative diseases. Shaowei Zhang, et al. Arch Biochem Biophys. ;697:108702-108702. PMC8111166, F2
Pathway figure: Kynurenine pathway
